MNXR164653: 4-aminobenzoate N-oxygenase

Reaction: a reduced two electron carrier + 4-aminobenzoate + 2 O2 = 4-nitrobenzoate + Acceptor + 2 H2O
Not balanced or not checked.
Compounds:
- a reduced two electron carrier (MNXM36; metacycM:Donor-H2), H4*, charge 0, SMILES [H][*]([H])([H])[H]
- 4-aminobenzoate (MNXM421; chebi:17836), C7H6NO2, charge -1, SMILES NC1=CC=C(C(=O)[O-])C=C1
- O2 (MNXM735438; chebi:15379), O2, charge 0, SMILES O=O
- 4-nitrobenzoate (MNXM8152; chebi:142863), C7H4NO4, charge -1, SMILES O=C([O-])C1=CC=C([N+](=O)[O-])C=C1
- Acceptor (MNXM8975; keggC:C00028)
- H2O (WATER; mnx:WATER), H2O, charge 0, SMILES [H]O[H]
EC numbers: 1.14.99.68 (4-aminobenzoate N-oxygenase)

The same reaction in each source database:
- MetaCyc RXN-20202: 4-aminobenzoate + 2 dioxygen + a reduced two electron carrier => 4-nitrobenzoate + 2 H2O + an oxidized electron carrier
